Caption: The signal transduction processes during encystment of Scrippsiella trochoidea induced by cold and darkness. Red lines and green lines represent Ca2+-dependent signaling process and MAPK signaling process, respectively. Solid arrows and dotted arrows represent positive regulation and putative pathway, respectively. RLKs: receptor like kinases; CaM: calmodulin; CBL: calcineurin B-like; CDPK: Ca2+-dependent protein kinase; PI(4)P: phosphatidylinositol 4-phosphate; PIP5K: phosphatidylinositol 4-phosphate 5-kinases; PI(4,5)P2: phosphatidylinositol 4,5-bisphosphate; PLC: phospholipase C; IP3: inositol 1,4,5-trisphosphate; TFs: transcription factors; G: G protein; P: phosphorylation; C: calcium-transporting ATPase; H: V-type H+ ATPase. This figure was modified from figures in Tsim et al. (1997) and Wu et al. (2016)
Paper: Transcriptome and metabolome analyses of cold and darkness-induced pellicle cysts of Scrippsiella trochoidea. Xin Guo, et al. BMC Genomics. 2021;22:526. PMC8272339, F3
Pathway figure: Transcriptome and metabolome analyses of cold and darkness-induced pellicle cysts of Scrippsiella trochoidea
